PLA2G4A (Homo sapiens): relations recorded in HumanCyc
These relations were computed from reaction records, so a cited paper may support only one of the underlying steps.

PLA2G4A catalyses a step that follows the step catalysed by CEPT1 [PMID 1904318, 2002059, 2925608, 2925633, 3346321, 8083230 and 24 more]; CHPT1 [PMID 2002059, 9671731, 10191259, 10359595, 10893425, 11080672 and 7 more]; LPCAT1 [PMID 1904318, 2002059, 2925608, 3346321, 8083230, 8228618 and 34 more]; LPCAT2 [PMID 1904318, 2002059, 2925608, 3346321, 8083230, 8228618 and 24 more]; LPCAT3 [PMID 1904318, 2002059, 2925608, 2925633, 3346321, 8083230 and 29 more]; LPCAT4 [PMID 1904318, 2002059, 2925608, 2925633, 3346321, 8083230 and 39 more].
PLA2G4A catalyses a step that precedes the step catalysed by CLC [PMID 2002059]; LGALS13 [PMID 2002059]; LPCAT1 [PMID 1904318, 2002059, 2925608, 8083230, 9212163, 9417066 and 29 more]; LPCAT2 [PMID 1904318, 2002059, 2925608, 8083230, 9417066, 9705332 and 19 more]; LPCAT3 [PMID 1904318, 2002059, 2925608, 2925633, 8083230, 9417066 and 24 more]; LPCAT4 [PMID 1904318, 2002059, 2925608, 2925633, 8083230, 9212163 and 34 more]; LYPLA1 [PMID 2002059]; LYPLA2 [PMID 2002059]; PLA2G15 [PMID 2002059]; PNPLA6 [PMID 2002059].